TRIM21 (tripartite motif containing 21)
Signalling relations curated in SPIKE. Organism: Homo sapiens.

Interacts with: APC (Y2H) [PMID 20936779]; YWHAG [PMID 15324660]; YWHAZ [PMID 15324660]; TNNC1 (Y2H) [PMID 11461834]; EEF1D (Y2H) [PMID 11461834]; NIF3L1 (IP) [PMID 16189514, 16713569]; CREBBP (Y2H) [PMID 17145710]